Organism: Homo sapiens
Assembly: Heterodimer

Components:
1. DDIT3 (DNA damage-inducible transcript 3 protein, UniProt P35638), 1 copy
2. CEBPA (CCAAT/enhancer-binding protein alpha, UniProt P49715), 1 copy

Disease: Translocations of t(12;16) and t(12;22;20) fuse part of the CHOP (DDIT3) gene to another gene causing myxoid liposarcoma. Sporatic mutations of CEBPA can cause acute myeloid leukemia.
hu.MAP: huMAP3_03010.1, huMAP3_10600.1, huMAP3_04143.1
Evidence: physical interaction evidence used in manual assertion (ECO:0000353); intact:EBI-10890718
References: PMID 23850759, PMID 8657121

Complex: bZIP transcription factor complex, CEBPA-DDIT3
Complex Portal accession: CPX-69
Also called: CHOP-C/EBPalpha complex

Transcription factor complex which binds to a specific DNA consensus sequence to regulate transcription. The DNA recognition sequence depends on the composition of the bZIP dimer with the complex either binding to the preferred region of one of the partners or to a novel bZIP cognate site. DDIT3 binding to CEBPA inhibits CEBPA homodimerisation and therefore activation of transcription of CEBPA-specific genes. Induced in response to ER stress, nutrient deprivation and certain toxins. Induces cell cycle arrest and apoptosis in response to ER stress.

Properties: Dimerization is mediated by the basic leucine-zipper (bZIP) 60-80 amino acid domain, consisting of a highly conserved DNA binding basic region and a more diversified leucine zipper dimerization region. The latter domain adopts an alpha helical structure where leucine, or leucine-like, side chains line up on the same side of the helix and interact with the alpha helix of the leucine zipper of the other family member to enable dimer formation. DNA binding specificity appears to be linked to low-affinity binding sites which guide transcription factors to their cognate target sites.

Gene Ontology: RNA polymerase II transcription regulatory region sequence-specific DNA binding (GO:0000977); nucleus (GO:0005634); CHOP-C/EBP complex (GO:0036488); negative regulation of transcription by RNA polymerase II (GO:0000122); DNA-binding transcription repressor activity, RNA polymerase II-specific (GO:0001227)